Biosynthesis of O-antigen in Escherichia coli

Organism: Escherichia coli (NCBI taxon 562)
Biosynthetic class: saccharide
Locus: AY493508.1
Annotation: completeness unknown, quality questionable.

Compounds
- O-antigen

Genes, in cluster order
- galF (AAR90882.1): UDP-glucose pyrophosphorylase. predicted role: biosynthetic, additional; domains NTP_transf_3
- galE (AAR90883.1): UDP-glucose C4-epimerase. predicted role: biosynthetic, additional; domain order NAD_binding_4
- wbiN (AAR90884.1): putative glycosyltransferase. predicted role: biosynthetic, additional; domains Glycos_transf_1
- gmd (AAR90885.1): GDP-mannose 4,6-dehydratase. predicted role: biosynthetic, additional; domains RmlD_sub_bind
- fcl (AAR90886.1): GDP-fucose synthetase. predicted role: biosynthetic, additional; domains RmlD_sub_bind
- gmm (AAR90887.1): GDP-mannose mannosyl hydrolase
- manC (AAR90888.1): GDP-mannose pyrophosphorylase. predicted role: biosynthetic, additional; domains NTP_transf_3, MannoseP_isomer
- manB (AAR90889.1): phosphomannomutase
- wzx (AAR90890.1): O-antigen flippase. predicted role: biosynthetic, additional; domains Polysacc_synt
- wbiO (AAR90891.1): putative O-acetyltransferase
- wzy (AAR90892.1): O-antigen polymerase
- wbiP (AAR90893.1): putative glycosyltransferase. predicted role: biosynthetic, additional; domains Glycos_transf_2
- wbiQ (AAR90894.1): putative fucosyltransferase

References: PMID 20801103